Organism: Histophilus somni (strain 129Pt) (Haemophilus somnus)

Sub-pathway: D-fructose 6-phosphate from N-acetylneuraminate
Step 1 of 5: N-acetylneuraminate lyase, gene nanA (HS_0695), UniProt Q0I2T8, EC 4.1.3.3
  aceneuramate = aldehydo-N-acetyl-D-mannosamine + pyruvate [RHEA:23296]
  Location: Cytoplasm
  Function: Catalyzes the reversible aldol cleavage of N-acetylneuraminic acid (sialic acid; Neu5Ac) to form pyruvate and N-acetylmannosamine (ManNAc) via a Schiff base intermediate.
  Evidence for the pathway: by sequence model
Step 5 of 5: Glucosamine-6-phosphate deaminase, gene nagB (HS_1027), UniProt Q0I4B9, EC 3.5.99.6
  alpha-D-glucosamine 6-phosphate + H2O = beta-D-fructose 6-phosphate + NH4(+) [RHEA:12172]
  Regulation: Allosterically activated by N-acetylglucosamine 6-phosphate (GlcNAc6P).
  Function: Catalyzes the reversible isomerization-deamination of glucosamine 6-phosphate (GlcN6P) to form fructose 6-phosphate (Fru6P) and ammonium ion.
  Evidence for the pathway: by sequence model

Pathway: N-acetylneuraminate degradation (amino-sugar metabolism) in Histophilus somni (strain 129Pt) (Haemophilus somnus).
